RHEA:58228: L-asparaginyl-[protein] + NAD(+) = N(4)-(ADP-D-ribosyl)-L-asparaginyl-[protein] + nicotinamide + H(+)

Participants:
- L-asparaginyl-[protein]: GENERIC:12804; reactive part L-asparagine residue (CHEBI:50347)
- NAD(+) [NAD(1−)]: CHEBI:57540; formula C21H26N7O14P2, charge -1; SMILES NC(=O)c1ccc[n+]([C@@H]2O[C@H](COP(=O)([O-])OP(=O)([O-])OC[C@H]3O[C@@H](n4cnc5c(N)ncnc54)[C@H](O)[C@@H]3O)[C@@H](O)[C@H]2O)c1
- N(4)-(ADP-D-ribosyl)-L-asparaginyl-[protein]: GENERIC:15090; reactive part N(4)-(ADP-D-ribosyl)-L-asparagine residue (CHEBI:142555)
- nicotinamide: CHEBI:17154; formula C6H6N2O, charge 0; SMILES NC(=O)c1cccnc1
- H(+) [hydron]: CHEBI:15378; formula H, charge 1; SMILES [H+]
Reaction SMILES (left to right): *N[C@@H](CC(N)=O)C(*)=O.NC(=O)C1=CC=C[N+]([C@@H]2O[C@H](COP(=O)([O-])OP(=O)([O-])OC[C@H]3O[C@@H](N4C=NC5=C4N=CN=C5N)[C@H](O)[C@@H]3O)[C@@H](O)[C@H]2O)=C1>>*N[C@@H](CC(=O)NC1O[C@H](COP(=O)([O-])OP(=O)([O-])OC[C@H]2O[C@@H](N3C=NC4=C3N=CN=C4N)[C@H](O)[C@@H]2O)[C@@H](O)[C@H]1O)C(*)=O.NC(=O)C1=CC=CN=C1.[H+]
Status: approved, chemically balanced.

Enzymes curated in Swiss-Prot (3 proteins, 3 organisms):
- Clostridium botulinum D phage (Clostridium botulinum D bacteriophage): C3, Mono-ADP-ribosyltransferase C3 (P15879; experimental; PMID:12029083)
- Clostridium botulinum C phage (Clostridium botulinum C bacteriophage): Mono-ADP-ribosyltransferase C3 (Q00901; by similarity)
- Hathewaya limosa (Clostridium limosum): c3, Mono-ADP-ribosyltransferase C3 (Q46134; by similarity)

Literature: PMID:12029083, PMID:2498316, PMID:2174426, PMID:1328215
